Organism: Homo sapiens
Source: CollecTRI
Content: signed transcription factor to target gene interactions collected from curated and text-mined resources

Targets with no sign in the literature, counted as activated by default (1):
- BDKRB1 (bradykinin receptor B1): TRRUST; PMID 15705059

Transcription factor: GTF2B (general transcription factor IIB)
